EG11489-MONOMER (cpd29230) in ModelSEED biochemistry

Formed in:
- EG11489-MONOMER [inside] <=> EG11489-MONOMER [outside] (rxn28303)